DLG4 mutation
KEGG variant 1742v1, Homo sapiens
Type: Loss of function
Gene: DLG4  disks large homolog 4 isoform 4

## Variations
* mutations; OmimVar: 602887

## Networks
* Neuroactive ligand signaling (nt06544)

## Diseases
* Autosomal dominant intellectual developmental disorder (H00773)

## References
* Lelieveld SH et al. Meta-analysis of 2,104 trios provides support for 10 new genes for intellectual disability. Nat Neurosci 19:1194-6 (2016) doi:10.1038/nn.4352
* Moutton S et al. Truncating variants of the DLG4 gene are responsible for intellectual disability with marfanoid features. Clin Genet 93:1172-1178 (2018) doi:10.1111/cge.13243
